Curated chemical-gene interactions, Comparative Toxicogenomics Database
Organism: Rattus norvegicus

The compound results in increased activity of protein:
- Slc25a29 (PMID 35135371)

Interactions in context:
- the compound inhibits the reaction [Bupivacaine results in decreased activity of SLC25A29 protein] (PMID 35135371)
- the compound inhibits the reaction [Levobupivacaine results in decreased activity of SLC25A29 protein] (PMID 35135371)
- the compound inhibits the reaction [Ropivacaine results in decreased activity of SLC25A29 protein] (PMID 35135371)

Effects on cell and tissue processes:
- the compound inhibits the reaction [[Bupivacaine affects cellular calcium ion homeostasis] which results in increased abundance of Calcium], in Myoblasts, Cardiac, Cell Line, Intracellular Space (PMID 35135371)
- 2-(4-morpholinyl)-8-phenyl-4H-1-benzopyran-4-one inhibits the reaction [the compound inhibits the reaction [Bupivacaine results in decreased cellular metabolic process]], in Myoblasts, Cardiac, Cell Line (PMID 35135371)
- 4-hydroxyphenylglycine inhibits the reaction [the compound inhibits the reaction [Bupivacaine results in decreased cellular metabolic process]], in Myoblasts, Cardiac, Cell Line (PMID 35135371)
- the compound results in decreased cellular metabolic process, in Myoblasts, Cardiac, Cell Line (PMID 35135371)
- SB 216763 inhibits the reaction [the compound inhibits the reaction [Bupivacaine results in decreased cellular metabolic process]], in Myoblasts, Cardiac, Cell Line (PMID 35135371)
- the compound inhibits the reaction [[Bupivacaine affects reactive oxygen species metabolic process] which results in increased abundance of Reactive Oxygen Species], in Myoblasts, Cardiac, Cell Line, Intracellular Space (PMID 35135371)
- the compound inhibits the reaction [Bupivacaine affects regulation of mitochondrial membrane potential], in Myoblasts, Cardiac, Cell Line, Mitochondria (PMID 35135371)

Compound: Emulsions (MeSH D004655)
